Organism: Saccharomyces cerevisiae S288C
Source: Gene Ontology annotations (SGD)

Regulated targets (1):
- CDC42 (S000004219), Rho family GTPase CDC42: target of GTPase activator activity, direct assay, PMID 12455995; target of GTPase activator activity, direct assay, PMID 7498791; target of GTPase activator activity, direct assay, PMID 8300560

Protein: BEM3
Regulator gene: S000006036, GTPase-activating protein BEM3
